MNXR191911: RE3520

Reaction: (5Z,9E,14Z)-(8xi,11R,12S)-11,12-Epoxy-8-hydroxyicosa-5,9,14-trienoic acid (MNXM1106147) = (12S)-hydroperoxy-(5Z,8Z,10E,14Z)-eicosatetraenoate (MNXM1368929) + H(+) (MNXM1)
Mass and charge balanced.
Compounds:
- (5Z,9E,14Z)-(8xi,11R,12S)-11,12-Epoxy-8-hydroxyicosa-5,9,14-trienoic acid (MNXM1106147; keggC:C04849), C20H32O4, charge 0, SMILES CCCCC/C=C\CC1O[C@H]1/C=C/C(O)C/C=C\CCCC(=O)O
- (12S)-hydroperoxy-(5Z,8Z,10E,14Z)-eicosatetraenoate (MNXM1368929; chebi:57444), C20H31O4, charge -1, SMILES CCCCC/C=C\C[C@@H](/C=C/C=C\C/C=C\CCCC(=O)[O-])OO
- H(+) (MNXM1; mnx:PROTON), H, charge 1, SMILES [H+]

The same reaction in each source database:
- BiGG RE3520C (RE3520): (5Z,9E,14Z)-(8xi,11R,12S)-11,12-epoxy-8-hydroxyicosa-5,9,14-trienoate = 12-Hydroperoxyeicosa-5,8,10,14-tetraenoate
- BiGG RE3520E (Glutathione Peroxidase): (5Z,9E,14Z)-(8xi,11R,12S)-11,12-epoxy-8-hydroxyicosa-5,9,14-trienoate = 12-Hydroperoxyeicosa-5,8,10,14-tetraenoate
- BiGG RE3520M (RE3520): (5Z,9E,14Z)-(8xi,11R,12S)-11,12-epoxy-8-hydroxyicosa-5,9,14-trienoate = 12-Hydroperoxyeicosa-5,8,10,14-tetraenoate
- BiGG RE3520N (RE3520): (5Z,9E,14Z)-(8xi,11R,12S)-11,12-epoxy-8-hydroxyicosa-5,9,14-trienoate = 12-Hydroperoxyeicosa-5,8,10,14-tetraenoate
